# N-hydroxy-4-acetylaminobiphenyl:N-hydroxy-4-aminobiphenyl O-acetyltransferase
KEGG reaction R04271

Equation:
N-Hydroxy-4-acetylaminobiphenyl + N-Hydroxy-4-aminobiphenyl <=> N-Hydroxy-4-aminobiphenyl + N-Acetoxy-4-aminobiphenyl

Compounds:
  N-Acetoxy-4-aminobiphenyl (C03621, C14H13NO2)
  N-Hydroxy-4-aminobiphenyl (C03622, C12H11NO)
  N-Hydroxy-4-acetylaminobiphenyl (C04081, C14H13NO2)

Substrate-product pairs:
  N-Acetoxy-4-aminobiphenyl / N-Hydroxy-4-aminobiphenyl (RC01050)
  N-Hydroxy-4-aminobiphenyl / N-Hydroxy-4-acetylaminobiphenyl (RC01112)

Enzymes:
  aromatic-hydroxylamine O-acetyltransferase (EC 2.3.1.56)

Cross-references:
  RHEA: 20328
